Biotransformation rule bt0188: 5-unsubstituted Pyrrole derivative -> 5-Hydroxy-pyrrole derivative (EAWAG-BBD)

Aerobic Likelihood: Neutral
EAWAG-BBD Reaction(s):
- Pyrrole-2-carboxylate ([O-]C(=O)c1ccc[nH]1) + NADH + O2 + H+ => 5-Hydroxypyrrole-2-carboxylate (Oc1ccc([nH]1)C([O-])=O) + NAD+ + H2O; catalysed by pyrrole-2-carboxylate monooxygenase (EC 1.14.14.-); reference: Hormann, K., & Andreesen, J. A. (1991). A flavin-dependent oxygenase reaction initiates the degradation of pyrrole-2-carboxylate in Arthrobacter strain Py1 (DSM 6386). Archives of Microbiology, 157, 43-48.
Enzymes whose known reactions match this rule in silico (enviLink): pyrrole-2-carboxylate monooxygenase (EC 1.14.13.130); pyrrole-2-carboxylate monooxygenase (EC 1.14.14.-).